Neuroprotective mechanism of exogenously delivered hydrogen sulfide through modulation of the PI3K/AKT pathway and mitochondrial function
Material-driven nanoplatforms for precision hydrogen sulfide delivery. Huiting Xu, et al. Redox Biol. 2025 Dec;88(NA). PMC12637268, F5

Neuroprotective mechanism of exogenously delivered hydrogen sulfide through modulation of the PI3K/AKT pathway and mitochondrial function. (Figure was created with Biorender.com)

Text mining of the figure suggests these Homo sapiens genes: IARS1, IRS1, IRS2, IRS4, PTEN, AKT1, AKT2, AKT3, BAX, BCL2, GHRH, PARTICL
